Caption: A schematic diagram of Tryptophan (Trp) metabolic pathways. Three major Trp metabolic pathways are also known. The conversion of Trp to 5-hydroxytryptamine (serotonin, 5-HT) and 5-hydroxyindoleacetic acid (5-HIAA) via the serotonin (5-HT) pathway (A), and to indole metabolites, such as indoleacetic acid (IAA), via the transamination pathway (B). The kynurenine (Kyn) pathway, which is the central pathway for Trp degradation in the liver (C). over 95% of dietary Trp, which is not used in protein synthesis, is metabolized by this pathway (C). Tryptophan 2,3-dioxygenase (TDO) and indoleamine 2,3-dioxygenase (IDO) are the initial and rate-limiting key enzymes in the same step of the Kyn pathway.
Paper: Modulation of Tryptophan Metabolism, Pomotion of Neurogenesis and Alteration of Anxiety-Related Behavior in Tryptophan 2,3-Dioxygenase-Deficient Mice. Hiroshi Funakoshi, et al. Int J Tryptophan Res. 2011;4:7-18. PMC3195223, F1
Pathway figure: A schematic diagram of Tryptophan (Trp) metabolic pathways
